Regulated entity: AFAP1
Type: protein
Organism: Homo sapiens
Identifier: Q8N556
Protein name: Actin filament-associated protein 1

Curated causal relations that act on it:
- SRC (Proto-oncogene tyrosine-protein kinase Src) acts, with unknown effect, on AFAP1 by phosphorylation at Tyr453 (PEALHYDyIDVEMSA), Tyr94 (SSLPEGYyEEAVPLS), Tyr451 (TDPEALHyDYIDVEM), Tyr93 (TSSLPEGyYEEAVPL).
  Evidence (PMID 9655255; Chlorocebus aethiops): In this report, site-directed mutagenesis and a transient expression system that permits co-expression of activated pp60c-src (Src527F) and AFAP-110 in Cos-1 cells were used to identify the SH2-binding motif in AFAP-110. Four tyrosine residues, two in the amino terminus (Y93 and Y94) and two in the carboxy terminus (Y451 and Y453), were mutated to phenylalanine, significantly reducing overall steady-state levels of tyrosine phosphorylation and preventing Src527F from forming a stable complex with AFAP-110.